RHEA:53180: D-erythrose = D-erythrulose

Participants:
- D-erythrose: CHEBI:27904; formula C4H8O4, charge 0; SMILES O=C[C@H](O)[C@H](O)CO
- D-erythrulose: CHEBI:16023; formula C4H8O4, charge 0; SMILES O=C(CO)[C@H](O)CO
Reaction SMILES (left to right): O=C[C@H](O)[C@H](O)CO>>O=C(CO)[C@H](O)CO
Status: approved, chemically balanced.

Enzymes curated in Swiss-Prot (1 proteins, 1 organisms):
- Thermotoga maritima (strain ATCC 43589 / DSM 3109 / JCM 10099 / NBRC 100826 / MSB8): iolO, 5-keto-L-gluconate epimerase (Q9WYP7; experimental; PMID:28258150)

Literature: PMID:28258150
